serine protease MucD precursor (mucD, PA0766)

Organism: Pseudomonas aeruginosa PAO1
Location: Outer Membrane Vesicle
General function: proteolysis, signal transduction
Specific function: protein binding, catalytic activity, serine-type endopeptidase activity

Reactions
a protein + H2O => a peptide
Water + POLYPEPTIDE => POLYPEPTIDE

Gene Ontology
Component: periplasmic space
Function: protein binding; catalytic activity; serine-type endopeptidase activity
Process: proteolysis; signal transduction